Type: peptide

Targets:
1. SST2 receptor [Sstr2] (agonist, full agonist; pKi 7.0-9.4; mouse; PMID 9600011)
2. SST2 receptor [Sstr2] (agonist, full agonist; pKi 9.2; rat; PMID 9600011)
3. SST2 receptor [SSTR2] (agonist, full agonist; pKi 9.4; human; PMID 7988476)
4. SST3 receptor [Sstr3] (agonist, full agonist; pIC50 7.9; mouse; PMID 8100350)
5. SST3 receptor [SSTR3] (agonist, full agonist; pKi 8.1; human; PMID 7988476)
6. SST3 receptor [Sstr3] (agonist, full agonist; pKi 7.0; rat; PMID 9600011)
7. SST5 receptor [SSTR5] (agonist, full agonist; pKi 8.4-9.4; human; PMID 9600011, 7988476)
8. SST5 receptor [Sstr5] (agonist, full agonist; pKi 7.8; rat; PMID 9600011)

Ligand: BIM 23023